A KEGG ortholog group

This ortholog is small nucleolar RNA snR9.
KEGG ortholog K14913
Symbol: snR9

[Genes in model organisms]
Saccharomyces cerevisiae (budding yeast): SNR9
Arabidopsis thaliana (thale cress): AT5G02655, AT5G02675, AT5G05375, AT5G05385
